Pathway figure: Plant 14-3-3 genes involved in abiotic stresses
Paper: Molecular Characterization of the 14-3-3 Gene Family in Brachypodium distachyon L. Reveals High Evolutionary Conservation and Diverse Responses to Abiotic Stresses. Hui Cao, et al. Front Plant Sci. 2016;7:1099. PMC4960266, F8

Caption: Schematic representation of putative metabolic pathways of plant 14-3-3 genes involved in abiotic stresses. (A) Metabolic pathway through ABA-dependent signaling pathway. (B) Metabolic pathway through ROS-mediated MAPK cascade signaling pathway. PYL, Pyrabactin resistance 1-like family; PP2C, type 2C protein phosphatase; SnRK2, Snf1-related protein kinase 2; ABF, ABRE-binding factor; AREB, ABRE-binding proteins; bZIP, Basic region/leucine zipper motif (bZIP) transcription factor; AP2, APETALA 2; VP1, Abscisic acid-VIVIPAROUS1; ABRE, ABA-responsive element; RBOH, Respiratory burst oxidase homolog; MAPK, Mitogen activated protein kinase; MAPKK, MAPK kinase; MAPKKK, MAPKK kinase; MYB, myeloblastosis family of transcription factor. Positive regulators are shown in sky-blue, negative regulators are shown in red, signal molecules are shown in yellow.
